# rno-miR-193b-3p

Organism: Rattus norvegicus
Source: miRTarBase
Content: experimentally tested microRNA to target interactions; genes are those of the organism named

Repressed targets with strong evidence (1):
- Kit (KIT proto-oncogene receptor tyrosine kinase): Luciferase reporter assay; PMID 26603207
